# probable ATP-binding component of ABC transporter (PA2857)

Organism: Pseudomonas aeruginosa PAO1
Location: Cytoplasmic Membrane
Specific function: ATP binding, ATPase activity

## Gene Ontology
Function: ATP binding; ATPase activity